Reaction: (4Z,7Z,10Z,13Z,16Z,19Z)-docosahexaenoyl-CoA (MNXM1104405) + H2O (WATER) = H(+) (MNXM1) + (4Z,7Z,10Z,13Z,16Z,19Z)-docosahexaenoate (MNXM7161) + CoA (MNXM727276)
Mass and charge balanced.
Compounds:
- (4Z,7Z,10Z,13Z,16Z,19Z)-docosahexaenoyl-CoA (MNXM1104405; chebi:74298), C43H62N7O17P3S, charge -4, SMILES CC/C=C\C/C=C\C/C=C\C/C=C\C/C=C\C/C=C\CCC(=O)SCCNC(=O)CCNC(=O)[C@H](O)C(C)(C)COP(=O)([O-])OP(=O)([O-])OC[C@H]1O[C@@H](N2C=NC3=C2N=CN=C3N)[C@H](O)[C@@H]1OP(=O)([O-])[O-]
- H2O (WATER; mnx:WATER), H2O, charge 0, SMILES [H]O[H]
- H(+) (MNXM1; mnx:PROTON), H, charge 1, SMILES [H+]
- (4Z,7Z,10Z,13Z,16Z,19Z)-docosahexaenoate (MNXM7161; chebi:77016), C22H31O2, charge -1, SMILES CC/C=C\C/C=C\C/C=C\C/C=C\C/C=C\C/C=C\CCC(=O)[O-]
- CoA (MNXM727276; chebi:57287), C21H32N7O16P3S, charge -4, SMILES CC(C)(COP(=O)([O-])OP(=O)([O-])OC[C@H]1O[C@@H](N2C=NC3=C2N=CN=C3N)[C@H](O)[C@@H]1OP(=O)([O-])[O-])[C@@H](O)C(=O)NCCC(=O)NCCS

The same reaction in each source database:
- BiGG: Coenzyme A + H+ + Cervonic acid, C22:6 n-3 = H2O H2O + Cervonyl coenzyme A
- KEGG: (4Z,7Z,10Z,13Z,16Z,19Z)-Docosahexaenoyl-CoA + H2O <=> CoA + (4Z,7Z,10Z,13Z,16Z,19Z)-Docosahexaenoic acid
- MetaCyc: (4Z,7Z,10Z,13Z,16Z,19Z)-docosahexaenoyl-CoA + H2O => (4Z,7Z,10Z,13Z,16Z,19Z)-docosahexaenoate + coenzyme A + H+
- Rhea: (4Z,7Z,10Z,13Z,16Z,19Z)-docosahexaenoyl-CoA + H2O = (4Z,7Z,10Z,13Z,16Z,19Z)-docosahexaenoate + CoA + H(+)
- ModelSEED: H2O + (4Z,7Z,10Z,13Z,16Z,19Z)-Docosahexaenoyl-CoA = CoA + H+ + Docosahexaenoic acid
- VMH: Water + cervonyl coenzyme A => h + Coenzyme A + cervonic acid, C22:6 n-3

Names: Palmitoyl Coenzyme A Hydrolase; R08180; palmitoyl-CoA hydrolase
EC numbers: 3.1.2.2 (palmitoyl-CoA hydrolase)
Source identifiers: BiGG HMR_0378, KEGG R08180, MetaCyc RXN-16063, Rhea 67700, ModelSEED rxn11715, VMH HMR_0378
MetaNetX MNXR111752
